Pathway figure: GPI-APs in integrin activation and signaling at the uropod
Paper: Leukocyte adhesion and polarization: Role of glycosylphosphatidylinositol-anchored proteins. Dion D Richardson, et al. Bioarchitecture. 2015;5(5-6):61-69. PMC4832445, F3
Possible Homo sapiens genes, matched automatically to the figure's text: ACTA1, DSTN, ACTB, BCL2L10, ACTC1, ACTA2, MAPK14, MAPK1, AKT1, ACTG1, CFL1, ACTG2, CFL2, MAPK3, ETV5, RHOA, AKT3, MAPK12, MAPK8, AKT2, MAPK13, MAPK11, CD44, MAPK10, MAPK9

Caption: GPI-APs in integrin activation and signaling at the uropod. GPI-APs co-cluster with activated integrins following integrin activation and/or ligand binding as well as after antibody-mediated GPI-AP ligation. CD157 and the prion protein (PrP) are two GPI-APs that localize to the uropod of polarized leukocytes and regulate integrin-mediated adhesion and intracellular signaling. These effects might be mediated through lateral associations of GPI-APs with integrins, by which GPI-APs may promote integrin activation and/or recruitment to lipid rafts. Some of the pathways known to be regulated by PrP and/or CD157 include Src-family kinases (SFK), mitogen activated protein kinases (MAPK) and the survival kinase Akt. In addition, PrP regulates actin dynamics by the RhoA-cofilin pathway. Since GPI-APs lack cytoplasmic domains, it has been postulated that they transmit signals by lateral association with transmembrane proteins. In the case of integrin-mediated adhesion, it is unclear whether GPI-AP-dependent signaling is downstream or upstream of integrin activation/clustering. A possibility is that GPI-AP regulate RhoGTPases by integrin-independent pathways to induce local changes in actin dynamics that impact on integrin activation and microclustering.
